# Anxa6, annexin A6 (Rattus norvegicus)

Lipid-related gene in the LIPID MAPS Proteome Database (LMP012742). Gene ID 79125. UniProt Q6IMZ3.

Synonyms: Anx6; CPB-II;
Alternate names: annexin A6; CBP 65/67; annexin-6; annexin VI; lipocortin VI; calphobindin-II; chromobindin-20; 67 kDa calelectrin; calcium-binding protein 65/67; calcium-binding protein CATA 65/67;
Map Location: 10q22
Summary: Ca(2+)-sensitive phospholipid-binding protein that binds CRHSP-28 [RGD, Feb 2006]
Similarity: Belongs to the annexin family
Similarity: Contains 8 annexin repeats
GO function: calcium-dependent phospholipid binding (IEA); calcium ion binding (IEA)
Domains: Annexin; Annexin repeat, conserved site; AnnexinVI; Annexin_repeat